The Australian Scorpion Toxin (Liotoxin) Family (TC 8.B.20)
===========================================================

Transporter Classification Database family. Class 8: Accessory Factors Involved in Transport; subclass 8.B: Ribosomally synthesized protein/peptide toxins/agonists that target channels and carriers. Superfamily: Conotoxin Superfamily.

The three-disulfide inhibitor cystine knot (ICK) motif is a fold common to venom peptides from spiders, scorpions, and aquatic cone snails. It has been proposed that the ICK motif is an elaboration of an ancestral two-disulfide fold coined the disulfide-directed β-hairpin (DDH). Smith et al. 2011 reported the isolation, characterization, and structure of a novel toxin [U(1)-liotoxin-Lw1a (U(1)-LITX-Lw1a)] (Liotoxin) from the venom of the scorpion Liocheles waigiensis. It is the first example of a native peptide that adopts the DDH fold. Liotoxin not only represents the discovery of a missing link in venom protein evolution, it is the first member of a fourth structural fold to be adopted by scorpion-venom peptides. Additionally, Smith et al. 2011 showed that Liotoxin has potent insecticidal activity across a broad range of insect pest species, thereby providing a unique structural scaffold for bioinsecticide development. It appears to impair the activities of ryanodine-sensitive Ca2+ release channels.